Itga7 (MGI:MGI:102700)
GO-CAM causal activity model. Organism: Mus musculus.

Annotated activities:
- Itga7 acts causally upstream of or within blood vessel morphogenesis [PMID 16003770]
- Itga7 acts causally upstream of or within cell adhesion [PMID 9004048]
- Itga7 acts causally upstream of or within cell migration [PMID 9004048]
- Itga7 has protein binding; input Cib2 [PMID 18611855]
Other statements:
- Itga7 (contributes to laminin binding) [PMID 1839357]
- Itga7 (located in cytoplasm (part of trophoblast cell)) [PMID 19796622]
- Itga7 (located in muscle tendon junction (part of skeletal muscle tissue)) [PMID 18611855]
- Itga7 (located in neuromuscular junction (part of skeletal muscle tissue)) [PMID 18611855]
- Itga7 (located in sarcolemma (part of skeletal muscle tissue)) [PMID 18611855]
- Itga7 (part of integrin alpha7-beta1 complex (part of skeletal muscle tissue)) [PMID 18611855]
- Itga7 (part of integrin alpha7-beta1 complex) [PMID 1839357]